pemetrexed (cpd40157) in ModelSEED biochemistry

formula C20H19N5O6, charge -2; SMILES Nc1nc2[nH]cc(CCc3ccc(C(=O)N[C@@H](CCC(=O)[O-])C(=O)[O-])cc3)c2c(=O)[nH]1; InChIKey WBXPDJSOTKVWSJ-ZDUSSCGKSA-L

Synonyms: (2S)-2-({4-[2-(2-amino-4-oxo-4,7-dihydro-1H-pyrrolo[2,3-d]pyrimidin-5-yl)ethyl]benzoyl}amino)pentanedioate; N-{4-[2-(2-amino-4-oxo-4,7-dihydro-1H-pyrrolo[2,3-d]pyrimidin-5-yl)ethyl]benzoyl}-L-glutamate; pemetrexed dianion

ChEBI 63724

Formed in:
- H+ [inside] + pemetrexed [inside] <=> H+ [outside] + pemetrexed [outside] (rxn56872)